Text mining of the figure suggests these Mus musculus genes: Syk, smc, Ecs

Caption: LO pathway, PGE2synthesis and signaling pathway. MAPK, mitogen-activated protein kinase; COX-2, cyclooxygenase-2; NFκB, nuclear factor-κB; ROS, reactive oxygen species; PGE2, prostaglandin E2; DNP, dinitrophenyl; IgE, immunoglobulin E; FcεRI, high-affinity IgE receptor; Syk, spleen tyrosine kinase; PKC, protein kinase C; AA, arachidonic acid; 5-Lox, arachidonate 5-lipoxygenase; FLAP, 5-LO-activating protein; 5HPETE, 5-hydroperoxyeicosatetraenoic acid; LT, leukotriene; EC, endothelial cell; SMC, smooth muscle cell; CysLT1, cysteinyl leukotriene 1; EGCG, Epigallocatechin gallate.
Paper: The Natural Products Targeting on Allergic Rhinitis: From Traditional Medicine to Modern Drug Discovery. Suhyun Lim, et al. Antioxidants (Basel). 2021 Oct;10(10):1524. PMC8532887, F4
Pathway figure: Natural Products Targeting on Allergic Rhinitis: From Traditional Medicine to Modern Drug Discovery
